SMARCA5-AS1 (Homo sapiens): relations recorded in Comparative Toxicogenomics Database

SMARCA5-AS1 is affected by aflatoxin M1 [PMID 30928695]; rotenone [PMID 29955902]; sodium arsenite [PMID 29301061].